VMA21 (SGD:S000003337)
Organism: Saccharomyces cerevisiae S288C
Type: Gene Ontology causal activity model

Annotated activities:
- VMA21 has no recorded molecular function [GO_REF:0000015]
- VMA21 acts in vacuolar proton-transporting V-type ATPase complex assembly [PMID 9660861]
Other statements:
- VMA21 (located in endoplasmic reticulum membrane) [PMID 9660861]
- VMA21 (located in endoplasmic reticulum) [PMID 26928762]